EC 1.14.11.1: gamma-butyrobetaine dioxygenase (BRENDA) (part 3 of 3)

Localisation:
- cytoplasm; Rattus norvegicus, Pseudomonas sp., Bos taurus, Homo sapiens [Lindstedt 1970, Lindstedt 1977, Carter 1980, Kondo 1981, Holme 1982, Blanchard 1982, Lindstedt 1984, Punekar 1987, Wehbie 1988, Ziering 1990, Ng 1991, Lindstedt 1967]
- peroxisome; Rattus norvegicus [Paul 1992]

Source tissue:
- no activity found: muscle, kidney; Rattus norvegicus [Lindstedt 1967]
- blood; Rattus norvegicus, Sus scrofa [Punekar 1987, Fischer 2009]
- brain; Homo sapiens, Sus scrofa [Rigault 2006, Fischer 2009, Hirche 2009]
- colon; Sus scrofa [Fischer 2009, Hirche 2009]
- duodenum; Sus scrofa [Fischer 2009]
- epididymis; Sus scrofa [Fischer 2009]
- heart; Cavia porcellus, Rattus norvegicus, Sus scrofa [Dunn 1984, Buermans 2005, Fischer 2009, Hirche 2009]
- hepatocyte; Rattus norvegicus [Fujita 2009]
- ileum; Sus scrofa [Hirche 2009]
- kidney; Homo sapiens, Sus scrofa, Rattus norvegicus [Holme 1982, Lindstedt 1984, Rigault 2006, Fischer 2009, Hirche 2009, Garcia-Delgado 2009]
- kidney (from newborn and 1-, 7-, 21-, 35-, 56-, and 210-day-old domestic pigs. The predominant organ for carnitine synthesis is likely the kidney at birth. The liver appears to predominate after the pig exceeds 7 days of age); Sus scrofa [Lin 2020]
- kidney (the enzyme is expressed but without activity in renal tissue); Rattus norvegicus [Davis 2005]
- liver; Rattus norvegicus, Bos taurus, Homo sapiens, Cavia porcellus, Mus musculus, Sus scrofa [Lindstedt 1970, Carter 1980, Kondo 1981, Lindstedt 1984, Punekar 1987, Wehbie 1988, Englard 1985, Dunn 1984, Lindstedt 1967, Paul 1992, Vaz 1999, Galland 1998, Galland 2002, Galland 1999, van Vlies 2006, Rigault 2006, Davis 2005, Debreceni 2005, Fischer 2009, Hirche 2009, Garcia-Delgado 2009]
- liver (activity of gamma-butyrobetaine dioxygenase in the liver is lower in pigs treated with clofibrate than in control pigs. Concentrations of gamma-butyrobetaine does not differ between both groups); Sus scrofa [Ringseis 2008]
- liver (from newborn and 1-, 7-, 21-, 35-, 56-, and 210-day-old domestic pigs. The predominant organ for carnitine synthesis is likely the kidney at birth. The liver appears to predominate after the pig exceeds 7 days of age); Sus scrofa [Lin 2020]
- longissimus; Sus scrofa [Fischer 2009]
- lung; Sus scrofa [Fischer 2009, Hirche 2009]
- plasma; Rattus norvegicus, Sus scrofa [Buermans 2005, Fischer 2009]
- renal cortex; Rattus norvegicus [Garcia-Delgado 2009]
- renal medulla; Rattus norvegicus [Garcia-Delgado 2009]
- semimembranosus; Sus scrofa [Fischer 2009]
- skeletal muscle; Rattus norvegicus, Cavia porcellus, Sus scrofa [Punekar 1987, Dunn 1984, Hirche 2009]
- spleen; Sus scrofa [Fischer 2009, Hirche 2009]
- testis; Sus scrofa [Fischer 2009]

Subunits:
- homology structure modelling; Homo sapiens, Pseudomonas sp. [Rydzik 2014c]
- x * 42000, amino acid composition; Homo sapiens [Ruetschi 1993]
- x * 44000, SDS-PAGE; Rattus norvegicus [Vaz 1999]
- dimer; Homo sapiens [Ruetschi 1993, Lesniak 2019]
- dimer (1 * 39000 + 1 * 37000, SDS-PAGE, amino acid analysis, N-terminal amino acid sequence); Pseudomonas sp. [Lindstedt 1977]
- dimer (2 * 42000, SDS-PAGE); Bos taurus [Kondo 1981]
- dimer (2 * 43000, SDS-PAGE); Rattus norvegicus [Galland 1998]
- dimer (2 * 43000, amino acid analysis, a chain of 383 amino acids and a truncated chain of 382 amino acids); Pseudomonas sp. [Ruetschi 1993]
- dimer (2 * 46000, SDS-PAGE); Bos taurus [Kondo 1981]
- dimer (SDS-PAGE, same value for all three isozymes, dimeric combinations of two subunits); Homo sapiens [Lindstedt 1984]
- dimer (the GBBH monomer consists of a catalytic double-stranded beta-helix domain, and a smaller N-terminal domain, the N-terminal domain of GBBH has a similar fold to the DUF971 superfamily. GBBH is dimeric in its biological state. the dimerization interface of GBBH is very different from that of related enzymes, three-dimensional structure, overview); Homo sapiens [Tars 2010]
- homodimer; Homo sapiens [Rydzik 2014b]
- homodimer (BBOX is a homodimer comprising of catalytic domain where Fe(II) and substrates bind and zinc binding domain); Homo sapiens [Rydzik 2014a]

Molecular weight:
- 37000 Da (1 * 39000 + 1 * 37000, SDS-PAGE, amino acid analysis, N-terminal amino acid sequence); Pseudomonas sp. [Lindstedt 1977]
- 39000 Da (1 * 39000 + 1 * 37000, SDS-PAGE, amino acid analysis, N-terminal amino acid sequence); Pseudomonas sp. [Lindstedt 1977]
- 42000 Da (2 * 42000, SDS-PAGE); Bos taurus [Kondo 1981]
- 42000 Da (x * 42000, amino acid composition); Homo sapiens [Ruetschi 1993]
- 43000 Da (2 * 43000, SDS-PAGE); Rattus norvegicus [Galland 1998]
- 43000 Da (2 * 43000, amino acid analysis, a chain of 383 amino acids and a truncated chain of 382 amino acids); Pseudomonas sp. [Ruetschi 1993]
- 44000 Da (x * 44000, SDS-PAGE); Rattus norvegicus [Vaz 1999]
- 46000 Da (2 * 46000, SDS-PAGE); Bos taurus [Kondo 1981]
- 64000 Da (gel filtration, 3 isozymes, detection by chromatofocusing and anion exchange chromatography); Homo sapiens [Lindstedt 1984]
- 68000 Da (gel filtration); Rattus norvegicus [Galland 1998]
- 80000 Da (gel filtration); Bos taurus [Kondo 1981]
- 86000 Da (gel filtration); Pseudomonas sp. [Lindstedt 1977]
- 86000-95000 Da (gel filtration, sedimentation equilibrium centrifugation); Pseudomonas sp. [Lindstedt 1977]

pH optimum:
- 6.7; Rattus norvegicus [Lindstedt 1970]
- 7 (assay at); Homo sapiens [Tars 2010, Rydzik 2014a, Tars 2014]
- 7.5 (assay at); Homo sapiens, Pseudomonas sp. [Rydzik 2012, Kamps 2016, Khan 2016, Rydzik 2014c]

pH range:
- 6-7.5 (half-maximal activity at pH 6.0 and 7.5); Rattus norvegicus [Lindstedt 1970]
- 6-8.4 (half-maximal activity at pH 6.0 and 8.4, partially purified preparation); Rattus norvegicus [Lindstedt 1967]

Temperature optimum:
- 22 °C (assay at room temperature); Homo sapiens [Rydzik 2014a]
- 23 °C (assay at); Pseudomonas sp. [Kamps 2016]
- 25 °C (assay at); Homo sapiens [Rydzik 2012]
- 37 °C (assay at); Rattus norvegicus, Pseudomonas sp., Bos taurus, Homo sapiens [Lindstedt 1970, Lindstedt 1977, Carter 1980, Kondo 1981, Holme 1982, Blanchard 1982, Lindstedt 1984, Punekar 1987, Wehbie 1988, Ziering 1990, Ng 1991, Petter 1990, Englard 1985, Lindstedt 1967, Tars 2010, Tars 2014]

Thermal stability:
- 50 °C (12 min half-life); Homo sapiens [Holme 1982]
- 60 °C (complete inactivation after 15 min); Rattus norvegicus [Lindstedt 1967]

Stability:
- dialysis, 4°C, 50% loss of activity overnight; Bos taurus [Kondo 1981]
- DTT, prevents inactivation by O2, ascorbate or H2O2; Pseudomonas sp. [Blanchard 1982]
- His, stabilizes; Pseudomonas sp. [Blanchard 1982]
- ultra-filtration, 4°C, 50% loss of activity overnight; Bos taurus [Kondo 1981]

Storage:
- -20°C to 4°C, 50% loss of activity in a week; Pseudomonas sp. [Lindstedt 1977]
- -60° to -170°C, stable for 6 months in potassium phosphate buffer, pH 6.5; Pseudomonas sp. [Lindstedt 1977]
- -90°C, stable for a year or more as acetone powder, stable for 3 months as purified and lyophilized enzyme; Bos taurus [Kondo 1981]
- 4°C, 50 mM sodium phosphate pH 7.4, 20 mM KCl, 10 mM DTT, 200g/l glycerol are best conservation conditions; Rattus norvegicus [Vaz 1999]
- addition of EDTA causes total loss of activity; Rattus norvegicus [Vaz 1999]

Oxidation stability:
- O2, irreversible inactivation during preincubation; Pseudomonas sp., Rattus norvegicus [Blanchard 1982, Lindstedt 1967]

Organic solvents:
- Acetone (powder, retains full activity of fresh liver homogenate); Bos taurus [Kondo 1981]

Crystal structure:
- analysis of a crystal structure of human BBOX in complex with inhibitor AR692B and Ni2+ (an Fe2+ surrogate), P212121 space group, 2.8 A resolution; Homo sapiens [Rydzik 2014b]
- crystal structure analysis, PDB ID 3O2G; Homo sapiens [Rydzik 2014c]
- purified recombinant enzyme in complex with inhibitors 4-(ethyldimethylammonio)butanoate, 3-carboxy-N-(2-fluoroethyl)-N,N-dimethylpropan-1-aminium, 1-(3-carboxypropyl)-1-methylpyrrolidin-1-ium, 4-(trimethylammonio)pentanoate, [3-(trimethylammonio)propyl]phosphinate, and 3-(1,1,1,2-tetramethylhydrazin-1-ium-2-yl)propanoate, sitting drop vapor technique, mixing of 0.001 ml of 7 mg/ml protein, 8 mM N-oxalylglycine and 4 mM inhibitor, with 0.001 ml of well solution containing 0.2 M ammonium citrate, 20% PEG 3350, 3% hexanediamine, and 10 mM ZnSO4, pH 7.0, X-ray diffraction structure determination and analysis at 1.70-2.40 A resolution; Homo sapiens [Tars 2014]
- purified recombinant His-tagged GBBH, and SeMet-labeled variant, by sitting drop vapor diffusion technique, mixing 0.001 ml of 7 mg/ml protein in 20 mM Tris-HCl, pH 8.0, with 0.001 ml of reservoir solution containing 1.2 M ammonium sulfate and 100 mM sodium acetate, pH 4.5. In co-crystallization trials with ligands, each ligand is added to the reservoir solution to a final concentration of 5 mM, X-ray diffraction structure determination and analysis at 2.0 A and 3.5 A resolution, respectively; Homo sapiens [Tars 2010]

Cloning:
- expression in HEK293 cells; Rattus norvegicus [Fujita 2009]
- expression of His-tagged GBBH in Escherichia coli strain WK6; Homo sapiens [Tars 2010]
- gene BBOX1, recombinant expression of His-tagged codon-optimized enzyme in Escherichia coli strain BL21(DE3); Homo sapiens [Rydzik 2014c]
- recombinant expression of His-tagged enzyme; Pseudomonas sp. [Kamps 2016]
- recombinant expression of His6-tagged enzyme in Saccharomyces cerevisiae strain AH22; Homo sapiens [Tars 2014]
- recombinant expression of N-terminally His-tagged codon-optimized enzyme in Escherichia coli strain BL21(DE3); Pseudomonas sp. [Rydzik 2014c]
- recombinant protein is used; Homo sapiens [Rydzik 2012]

Purification:
- partial; Rattus norvegicus [Lindstedt 1967]
- recombinant His-tagged enzyme by nickel affinity chromatography, gel filtration, ultrafiltration, and buffer exchange via desalting gel filtration; Pseudomonas sp. [Kamps 2016]
- recombinant His-tagged enzyme from Escherichia coli strain BL21(DE3) by nickel affinity chromatography, gel filtration, and anion exchange chromatography; Homo sapiens [Rydzik 2014c]
- recombinant His-tagged enzyme from Escherichia coli strain BL21(DE3) by nickel affinity chromatography, gel filtration, and anion exchange chromatography, to over 90% purity; Pseudomonas sp. [Rydzik 2014c]
- recombinant His-tagged GBBH from Escherichia coli strain WK6 by nickel affinity chromatography; Homo sapiens [Tars 2010]
- recombinant His6-tagged enzyme from Saccharomyces cerevisiae strain AH22 by nickel affinity chromatography, desalting gel filtration, anion exchange chromatography, tag cleavage by recombinant TEV protease, desalting gel filtration, and another step of nickel affinity chromatography to remove the His-tag; Homo sapiens [Tars 2014]

Application:
- drug development (enzyme BBOX is a drug target for the treatment of myocardial infarction); Homo sapiens [Khan 2016]
- medicine (BBOX is a therapeutic target in humans, the BBOX inhibitor mildronate is used to decrease fatty acid oxidation in patients after myocardial infarction); Homo sapiens [Rydzik 2014c]
- medicine (activity of gamma-butyrobetaine dioxygenase in the liver is lower in pigs treated with clofibrate than in control pigs. Concentrations of gamma-butyrobetaine does not differ between both groups. Pigs treated with clofibrate have higher relative mRNA concentrations of organic cation transporter OCTN2 in liver, skeletal muscle and epithelial cells from small intestine than control pigs. Pigs treated with clofibrate have also higher concentrations of free and total carnitine in the liver and a higher concentration of free carnitine in skeletal muscle than control pigs); Sus scrofa [Ringseis 2008]
- medicine (both enhancement of carnitine biosynthesis due to increased ?-butyrobetaine dioxygenase activity, extra-hepatic gamma-butyrobetaine synthesis and increased hepatic carnitine import contributes to the increased hepatic carnitine levels after fasting); Mus musculus [van Vlies 2007]
- medicine (effects of hyperthyroidism and hypothyroidism on enzyme activity); Rattus norvegicus [Galland 2002]
- medicine (inhibition of BBOX is reported to aid in recovery after acute stroke); Homo sapiens [Rydzik 2014a]
- molecular biology (a fluorescence assay based on the detection of fluoride released from reactions of fluorinated substrates with BBOX by the use of tert-butyldimethylsilyl-protected fluorescein is developed. (3S)-3-fluoro-4-(trimethylammonio)butanoate is a good substrate for BBOX, releasing fluoride when subjected to the enzyme); Homo sapiens [Rydzik 2012]

Names used:
- 4-trimethylaminobutyric acid dioxygenase; Mus musculus [van Vlies 2006]
- BBD; Rattus norvegicus, Sus scrofa [Fujita 2009, Fischer 2009]
- BBH; Rattus norvegicus [Davis 2005, Garcia-Delgado 2009]
- BBOX; Homo sapiens, Pseudomonas sp. [Rydzik 2012, Rydzik 2014a, Rydzik 2014b, Kamps 2016, Tars 2014, Khan 2016, Rydzik 2014c, Lesniak 2019]
- BBOX1; Homo sapiens [Rigault 2006, Liao 2020]
- Bu hydroxylase; Rattus norvegicus [Debreceni 2005]
- gamma butyrobetaine hydroxylase; Rattus norvegicus [Debreceni 2005]
- gamma-BBD; Mus musculus [van Vlies 2006]
- gamma-BBH; Sus scrofa [Lin 2020]
- gamma-buryrobetaine dioxygenase; Rattus norvegicus [Fujita 2009]
- gamma-butyrobetaine dioxygenase; Sus scrofa [Fischer 2009, Hirche 2009]
- gamma-butyrobetaine hydroxylase; Homo sapiens, Rattus norvegicus, Pseudomonas sp., Sus scrofa [Rigault 2006, Davis 2005, Buermans 2005, Garcia-Delgado 2009, Tars 2010, Rydzik 2012, Rydzik 2014a, Rydzik 2014b, Kamps 2016, Tars 2014, Khan 2016, Rydzik 2014c, Lin 2020, Lesniak 2019]
- gamma-butyrobetaine hydroxylase 1; Homo sapiens [Liao 2020]
- GBB hydroxylase; Rattus norvegicus [Buermans 2005]
- GBBH; Homo sapiens [Tars 2014]
- hBBOX; Homo sapiens [Rydzik 2014c]
- psBBOX; Pseudomonas sp. [Kamps 2016, Rydzik 2014c]

References:
[Lindstedt 1970] Lindstedt, G.; Lindstedt, S. Cofactor requirements of gamma-butyrobetaine hydroxylase from rat liver (1970), J. Biol. Chem., 245, 4178-4186.
[Lindstedt 1977] Lindstedt, G.; Lindstedt, S.; Nordin, I. Purification and properties of gamma-butyrobetaine hydroxylase from Pseudomonas sp AK 1 (1977), Biochemistry, 16, 2181-2188.
[Carter 1980] Carter, A.L.; Stratman, F.W. A rapid and sensitive assay of gamma-butyrobetaine hydroxylase (1980), FEBS Lett., 111, 112-114.
[Kondo 1981] Kondo, A.; Blanchard, J.S.; Englard, S. Purification and properties of calf liver gamma-butyrobetaine hydroxylase (1981), Arch. Biochem. Biophys., 212, 338-346.
[Holme 1982] Holme, E.; Lindstedt, S.; Nordin, I. Uncoupling in the gamma-butyrobetaine hydroxylase reaction by D- and L-carnitine (1982), Biochem. Biophys. Res. Commun., 107, 518-524.
[Blanchard 1982] Blanchard, J.S.; Englard, S.; Kondo, A. gamma-Butyrobetaine hydroxylase: A unique protctive effect of catalase (1982), Arch. Biochem. Biophys., 219, 327-334.
[Lindstedt 1984] Lindstedt, S.; Nordin, I. Multiple forms of gamma-butyrobetaine hydroxylase (EC 1.14.11.1) (1984), Biochem. J., 223, 119-127.
[Punekar 1987] Punekar, N.S.; Wehbie, R.S.; Lardy, H.A. gamma-Butyrobetaine hydroxylase and the protective role of glutathione peroxidase (1987), J. Biol. Chem., 262, 6720-6724.
[Wehbie 1988] Wehbie, R.S.; Punekar, N.S.; Lardy, H.A. Rat liver gamma-butyrobetaine hydroxylase catalyzed reaction: influence of potassium, substrates, and substrate analogues on hydroxylation and decarboxylation (1988), Biochemistry, 27, 2222-2228.
[Ziering 1990] Ziering, D.L.; Pascal, R.A. Mechanism-based inhibition of bacterial gamma-butyrobetaine hydroxylase (1990), J. Am. Chem. Soc., 112, 834-838.
[Ng 1991] Ng, S.F.; Hanauske-Abel, H.M.; Englard, S. Cosubstrate binding site of Pseudomonas sp. AK1 gamma-butyrobetaine hydroxylase. Interactions with structural analogs of alpha-ketoglutarate (1991), J. Biol. Chem., 266, 1526-1533.
[Petter 1990] Petter, R.C.; Banerjee, S.; Englard, S. Inhibition of gamma-butyrobetaine hydroxylase by cyclopropyl-substituted gamma-butyrobetaines (1990), J. Org. Chem., 55, 3088-3097.
[Englard 1985] Englard, S.; Blanchard, J.S.; Midelfort, C.F. gamma-Butyrobetaine hydroxylase: stereochemical course of the hydroxylation reaction (1985), Biochemistry, 24, 1110-1116.
[Dunn 1984] Dunn, W.A.; Rettura, G.; Seifter, E.; Englard, S. Carnitine biosynthesis from gamma-butyrobetaine and from exogenous protein-bound 6-N-trimethyl-L-lysine by the perfused guinea pig liver. Effect of ascorbate deficiency on the in situ activity of gamma-butyrobetaine hydroxylase (1984), J. Biol. Chem., 259, 10764-10770.
[Lindstedt 1967] Lindstedt, G. Hydroxylation of gamma-butyrobetaine to carnitine in rat liver (1967), Biochemistry, 6, 1271-1282.
[Ruetschi 1993] Ruetschi, U.; Nordin, I.; Odelhog, B.; Jornvall, H.; Lindstedt, S. gamma-Butyrobetaine hydroxylase. Structural characterization of the Pseudomonas enzyme (1993), Eur. J. Biochem., 213, 1075-1080.
[Paul 1992] Paul, H.S.; Sekas, G.; Adibi, S.A. Carnitine biosynthesis in hepatic peroxisomes. Demonstration of gamma-butyrobetaine hydroxylase activity (1992), Eur. J. Biochem., 203, 599-605.
[Vaz 1999] Vaz, F.M.; van Gool, S.; Ofman, R.; Ijlst, L.; Wanders, R.J. Carnitine biosynthesis. Purification of gamma-butyrobetaine hydroxylase from rat liver (1999), Adv. Exp. Med. Biol., 466, 117-124.
[Galland 1998] Galland, S.; Le Borgne, F.; Guyonnet, D.; Clouet, P.; Demarquoy, J. Purification and characterization of the rat liver gamma-butyrobetaine hydroxylase (1998), Mol. Cell. Biochem., 178, 163-168.
[Galland 2002] Galland, S.; Georges, B.; Le Borgne, F.; Conductier, G.; Dias, J.V.; Demarquoy, J. Thyroid hormone controls carnitine status through modifications of g-butyrobetaine hydroxylase activity and gene expression (2002), Cell. Mol. Life Sci., 59, 540-545.
[Galland 1999] Galland, S.; Le Borgne, F.; Bouchard, F.; Georges, B.; Clouet, P.; Grand-Jean, F.; Demarquoy, J. Molecular cloning and characterization of the cDNA encoding the rat liver gamma-butyrobetaine hydroxylase (1999), Biochim. Biophys. Acta, 1441, 85-92.
[van Vlies 2006] van Vlies, N.; Wanders, R.J.; Vaz, F.M. Measurement of carnitine biosynthesis enzyme activities by tandem mass spectrometry: differences between the mouse and the rat (2006), Anal. Biochem., 354, 132-139.
[Rigault 2006] Rigault, C.; Le Borgne, F.; Demarquoy, J. Genomic structure, alternative maturation and tissue expression of the human BBOX1 gene (2006), Biochim. Biophys. Acta, 1761, 1469-1481.
[Davis 2005] Davis, A.T.; Monroe, T.J. Carnitine deficiency and supplementation do not affect the gene expression of carnitine biosynthetic enzymes in rats (2005), J. Nutr., 135, 761-764.
[Debreceni 2005] Debreceni, B.; Farkas, V.; Fischer, G.M.; Sandor, A. Effect of aromatic ring-containing drugs on carnitine biosynthesis in rats with special regard to p-aminomethylbenzoic acid (2005), Metab. Clin. Exp., 54, 1582-1586.
[Buermans 2005] Buermans, H.P.; Redout, E.M.; Schiel, A.E.; Musters, R.J.; Zuidwijk, M.; Eijk, P.P.; van Hardeveld, C.; Kasanmoentalib, S.; Visser, F.C.; Ylstra, B.; Simonides, W.S. Microarray analysis reveals pivotal divergent mRNA expression profiles early in the development of either compensated ventricular hypertrophy or heart failure (2005), Physiol. Genomics, 21, 314-323.
[van Vlies 2007] van Vlies, N.; Ferdinandusse, S.; Turkenburg, M.; Wanders, R.J.; Vaz, F.M. PPARalpha-activation results in enhanced carnitine biosynthesis and OCTN2-mediated hepatic carnitine accumulation (2007), Biochim. Biophys. Acta, 1767, 1134-1142.
[Ringseis 2008] Ringseis, R.; Luci, S.; Spielmann, J.; Kluge, H.; Fischer, M.; Geissler, S.; Wen, G.; Hirche, F.; Eder, K. Clofibrate treatment up-regulates novel organic cation transporter (OCTN)-2 in tissues of pigs as a model of non-proliferating species (2008), Eur. J. Pharmacol., 583, 11-17.
[Fujita 2009] Fujita, M.; Nakanishi, T.; Shibue, Y.; Kobayashi, D.; Moseley, R.H.; Shirasaka, Y.; Tamai, I. Hepatic uptake of gamma-butyrobetaine, a precursor of carnitine biosynthesis, in rats (2009), Am. J. Physiol. Gastrointest. Liver Physiol., 297, G681-G686.
[Fischer 2009] Fischer, M.; Keller, J.; Hirche, F.; Kluge, H.; Ringseis, R.; Eder, K. Activities of gamma-butyrobetaine dioxygenase and concentrations of carnitine in tissues of pigs (2009), Comp. Biochem. Physiol. A, 153, 324-331.
[Hirche 2009] Hirche, F.; Fischer, M.; Keller, J.; Eder, K. Determination of carnitine, its short chain acyl esters and metabolic precursors trimethyllysine and gamma-butyrobetaine by quasi-solid phase extraction and MS/MS detection (2009), J. Chromatogr. B, 877, 2158-2162.
[Garcia-Delgado 2009] Garcia-Delgado, M.; Peral, M.J.; Duran, J.M.; Garcia-Miranda, P.; Calonge, M.L.; Ilundain, A.A. Ontogeny of Na(+)/L-carnitine transporter and of gamma-trimethylaminobutyraldehyde dehydrogenase and gamma-butyrobetaine hydroxylase genes expression in rat kidney (2009), Mech. Ageing Dev., 130, 227-233.
[Tars 2010] Tars, K.; Rumnieks, J.; Zeltins, A.; Kazaks, A.; Kotelovica, S.; Leonciks, A.; Sharipo, J.; Viksna, A.; Kuka, J.; Liepinsh, E.; Dambrova, M. Crystal structure of human gamma-butyrobetaine hydroxylase (2010), Biochem. Biophys. Res. Commun., 398, 634-639.
[Rydzik 2012] Rydzik, A.M.; Leung, I.K.; Kochan, G.T.; Thalhammer, A.; Oppermann, U.; Claridge, T.D.; Schofield, C.J. Development and application of a fluoride-detection-based fluorescence assay for gamma-butyrobetaine hydroxylase (2012), ChemBioChem, 13, 1559-1563.
[Rydzik 2014a] Rydzik, A.M.; Brem, J.; Struwe, W.B.; Kochan, G.T.; Benesch, J.L.; Schofield, C.J. Ejection of structural zinc leads to inhibition of gamma-butyrobetaine hydroxylase (2014), Bioorg. Med. Chem. Lett., 24, 4954-4957 .
[Rydzik 2014b] Rydzik, A.M.; Chowdhury, R.; Kochan, G.T.; Williams, S.T.; McDonough, M.A.; Kawamura, A.; Schofield, C.J. Modulating carnitine levels by targeting its biosynthesis pathway - selective inhibition of gamma-butyrobetaine hydroxylase (2014), Chem. Sci., 5, 1765-1771 .
[Kamps 2016] Kamps, J.J.; Khan, A.; Choi, H.; Lesniak, R.K.; Brem, J.; Rydzik, A.M.; McDonough, M.A.; Schofield, C.J.; Claridge, T.D.; Mecinovic, J. Cation-Pi interactions contribute to substrate recognition in gamma-butyrobetaine hydroxylase catalysis (2016), Chemistry, 22, 1270-1276 .
[Tars 2014] Tars, K.; Leitans, J.; Kazaks, A.; Zelencova, D.; Liepinsh, E.; Kuka, J.; Makrecka, M.; Lola, D.; Andrianovs, V.; Gustina, D.; Grinberga, S.; Liepinsh, E.; Kalvinsh, I.; Dambrova, M.; Loza, E.; Pugovics, O. Targeting carnitine biosynthesis discovery of new inhibitors against gamma-butyrobetaine hydroxylase (2014), J. Med. Chem., 57, 2213-2236 .
[Khan 2016] Khan, A.; Lesniak, R.; Brem, J.; Rydzik, A.; Choi, H.; Leung, I.; McDonough, M.; Schofield, C.; Claridge, T. Development and application of ligand-based NMR screening assays for gamma-butyrobetaine hydroxylase (2016), MedChemComm, 7, 873-880 .
[Rydzik 2014c] Rydzik, A.M.; Leung, I.K.; Kochan, G.T.; Loik, N.D.; Henry, L.; McDonough, M.A.; Claridge, T.D.; Schofield, C.J. Comparison of the substrate selectivity and biochemical properties of human and bacterial gamma-butyrobetaine hydroxylase (2014), Org. Biomol. Chem., 12, 6354-6358 .
[Lin 2020] Lin, X.; Lyvers Peffer, P.A.; Woodworth, J.; Odle, J. Ontogeny of carnitine biosynthesis in Sus scrofa domesticus, inferred from gamma-butyrobetaine hydroxylase (dioxygenase) activity and substrate inhibition (2020), Am. J. Physiol. Regul. Integr. Comp. Physiol., 319, R43-R49 .
[Lesniak 2019] Lesniak, R.K.; Rydzik, A.M.; Kamps, J.J.A.G.; Kahn, A.; Claridge, T.D.W.; Schofield, C.J. 19F NMR studies on gamma-butyrobetaine hydroxylase provide mechanistic insights and suggest a dual inhibition mode (2019), Chem. Commun. (Camb.), 55, 14717-14720 .
[Liao 2020] Liao, C.; Zhang, Q. BBOX1 promotes triple-negative breast cancer progression by controlling IP3R3 stability (2020), Mol. Cell. Oncol., 7, 1813526 .